Reaction class: C1x-C8x:*-*:C1x+C2x-C8x+C8x; C1x-C8x:*-*:C1x+C2x-C8x+C8x
KEGG reaction class RC01839 (atom-type changes at the reaction centre, the different atoms and the matched atoms)

Substrate-product pairs
  Benzoyl-CoA / Cyclohexa-1,5-diene-1-carbonyl-CoA

Reactions
  Benzoyl-CoA + Reduced ferredoxin + 2 ATP + 2 H2O <=> Cyclohexa-1,5-diene-1-carbonyl-CoA + Oxidized ferredoxin + 2 Orthophosphate + 2 ADP (R02451)
  Benzoyl-CoA + Reduced acceptor <=> Cyclohexa-1,5-diene-1-carbonyl-CoA + Acceptor (R10961)

Pathways
  Benzoate degradation (rn00362)
  Metabolic pathways (rn01100)
  Microbial metabolism in diverse environments (rn01120)
  Degradation of aromatic compounds (rn01220)

Orthologs
  benzoyl-CoA reductase subunit C [EC:1.3.7.8] (K04112)
  benzoyl-CoA reductase subunit B [EC:1.3.7.8] (K04113)
  benzoyl-CoA reductase subunit A [EC:1.3.7.8] (K04114)
  benzoyl-CoA reductase subunit D [EC:1.3.7.8] (K04115)
  benzoyl-CoA reductase subunit BamB [EC:1.3.-.-] (K19515)
  benzoyl-CoA reductase subunit BamC [EC:1.3.-.-] (K19516)
